hsa-miR-4802-3p
Mus musculus, miRTarBase

Content: experimentally tested microRNA to target interactions; genes are those of the organism named

Weak evidence from HITS-CLIP聽, PMID 24038734 (2):
Igfbp4, Vav3
